ATXN7L3 (ataxin 7-like 3)
Signalling relations curated in SPIKE. Organism: Homo sapiens.

Interacts with: SECISBP2 (Y2H) [PMID 16713569, 17145710]; USP6 (Y2H) [PMID 16713569, 17145710]; PICK1 (Y2H) [PMID 16713569, 17145710]; SERTAD1 (Y2H) [PMID 16713569, 17145710]; UCHL3 (Y2H) [PMID 16713569, 17145710]